Organism: Renibacterium salmoninarum (strain ATCC 33209 / DSM 20767 / JCM 11484 / NBRC 15589 / NCIMB 2235)

Member: Acyl carrier protein, gene acpP (RSal33209_1100), UniProt A9WP63
  Location: Cytoplasm
  Function: Carrier of the growing fatty acid chain in fatty acid biosynthesis.
  Evidence for the pathway: by sequence model

Pathway: fatty acid biosynthesis (lipid metabolism) in Renibacterium salmoninarum (strain ATCC 33209 / DSM 20767 / JCM 11484 / NBRC 15589 / NCIMB 2235).
